Enzyme: Transferred to 4.3.2.9
EC 2.3.2.4
Class: Transferases > Acyltransferases > Aminoacyltransferases

Comment
  Transferred entry: gamma-glutamylcyclotransferase. Now classified as EC 4.3.2.9, gamma-glutamylcyclotransferase

History
  EC 2.3.2.4 created 1972, deleted 2017
